One subsystem of OptFlux repository model iYali4, a genome-scale metabolic model of Yarrowia lipolytica CLIB122: 9 reactions and 4 genes.

1. thiamin phosphatase, EC 3.1.3.-
   H2O_H2O + TMP => phosphate_H3O4P + thiamine  (extracellular)
   Genes: YALI0C06930g

2. hydroxyethylthiazole kinase, EC 2.7.1.50
   ATP_C10H16N5O13P3 + 5-(2-hydroxyethyl)-4-methylthiazole_C6H9NOS => H+_p+1 + ADP_C10H15N5O10P2 + 4-methyl-5-(2-phosphonooxyethyl)thiazole  (cytoplasm)
   Genes: YALI0C15554g

3. thiamine-phosphate diphosphorylase, EC 2.5.1.3
   H+_p+1 + 4-methyl-5-(2-phosphonooxyethyl)thiazole + 4-amino-2-methyl-5-diphosphomethylpyrimidine_C6H11N3O7P2 => diphosphate_H4O7P2 + TMP  (cytoplasm)
   Genes: YALI0C15554g

4. thiamin phosphatase
   H2O_H2O + TMP => phosphate_H3O4P + thiamine  (cytoplasm)

5. thiamine diphosphokinase, EC 2.7.6.2
   ATP_C10H16N5O13P3 + thiamine => H+_p+1 + AMP_C10H14N5O7P + TDP  (cytoplasm)
   Genes: YALI0E21351g

6. thiamine-diphosphate kinase, EC 2.7.6.2
   ATP_C10H16N5O13P3 + TDP => ADP_C10H15N5O10P2 + TTP  (cytoplasm)
   Genes: YALI0E21351g

7. thiaminase
   H2O_H2O + thiamine => H+_p+1 + 5-(2-hydroxyethyl)-4-methylthiazole_C6H9NOS + 4-amino-5-hydroxymethyl-2-methylpyrimidine_C6H9N3O  (cytoplasm)

8. hydroxymethylpyrimidine kinase (ATP), EC 2.7.1.49
   ATP_C10H16N5O13P3 + 4-amino-5-hydroxymethyl-2-methylpyrimidine_C6H9N3O => H+_p+1 + ADP_C10H15N5O10P2 + 4-amino-2-methyl-5-phosphomethylpyrimidine_C6H10N3O4P  (cytoplasm)
   Genes: YALI0E04224g

9. phosphomethylpyrimidine kinase, EC 2.7.4.7
   ATP_C10H16N5O13P3 + 4-amino-2-methyl-5-phosphomethylpyrimidine_C6H10N3O4P => ADP_C10H15N5O10P2 + 4-amino-2-methyl-5-diphosphomethylpyrimidine_C6H11N3O7P2  (cytoplasm)
   Genes: YALI0E04224g

Genes: YALI0C15554g, YALI0E04224g, YALI0C06930g, YALI0E21351g

Subsystem: Thiamine metabolism